Pathway figure: The Role of PPARG in Advanced Glycation End Products-Induced Inflammatory Response in Human Chondrocytes
Paper: The Role of PPARγ in Advanced Glycation End Products-Induced Inflammatory Response in Human Chondrocytes. Chi Ma, et al. PLoS One. 2015;10(5):e0125776. PMC4449199, Fig 5
Possible Homo sapiens genes, matched automatically to the figure's text: TNF, IL1A, IL1B, AGER, NFKB1, MMP13

Caption: . Proposed scheme of AGEs-induced IL-1, TNF-α and MMP-13 expression mediated by down-regulating PPARγ through MAPK and NF-κB signaling pathway.
